D-Glucosamine 6-phosphate + H2O = D-Fructose 6-phosphate + NH3 ( Fructose and Mannose metabolism )

Organism: Homo sapiens
Source: INOH (Pathway Commons 12) MI0020471

Steps:

Step 1. Hydrolysis
Inputs: D-Fructose 6-phosphate + NH3
Outputs: H2O + D-Glucosamine 6-phosphate
Reversible.
Takes place in: cell
Enzyme or catalyst: GNPDA1
Follows, from another pathway: D-Mannose 6-phosphate = D-Fructose 6-phosphate ( Fructose and Mannose metabolism )

Genes (1): GNPDA1